Organism: Homo sapiens
Assembly: Heterotetramer

Components:
1. IGHA2 (Immunoglobulin heavy constant alpha 2, UniProt P01877), 2 copies
2. IGLC3 (Immunoglobulin lambda constant 3, UniProt P0DOY3), 2 copies

Reactome: R-HSA-1479277
Evidence: biological system reconstruction evidence based on inference from background scientific knowledge used in manual assertion (ECO:0005547)
References: PMID 20176268

Complex: IgA2 - Ig lambda 3 immunoglobulin complex, constant regions
Complex Portal accession: CPX-6965
Also called: IgA antibody complex

Membrane-bound or secreted glycoprotein produced by B lymphocytes. In the recognition phase of humoral immunity, the membrane-bound immunoglobulins serve as receptors which, upon binding of a specific antigen, trigger the clonal expansion and differentiation of B lymphocytes into immunoglobulin-secreting plasma cells. Secreted immunoglobulins (also known as antibodies) mediate the effector phase of humoral immunity, which results in the elimination of bound antigens. IgA is the major immunoglobulin class in body secretions such as saliva and breast milk and protects mucosal surfaces from toxins, virus and bacteria by direct neutralization or by prevention of binding to the mucosal surface. Predominantly a monomer in serum, secretory IgA, is a dimer (sometimes trimer and tetramer) associated with a J-chain (P01591) and another polypeptide chain, the secretory component polymeric Ig receptor, PIGR (P01833-PRO_0000014901).

Properties: Immunoglobulins consist of two heavy (H) and two light (L) chain subunits. All subunits both contain extracellular constant and variable domains; the variable domains are omitted from this entry as they are unique to each B cell. The antigen binding site is formed by three regions of sequence variability (the complementarity determining regions, or CDRs) of one heavy chain pairing with the three CDRs of its associated light chain. The variable domains are assembled by a process called V-(D)-J rearrangement and can then be subjected to somatic hypermutations which, after exposure to antigen and selection, allow affinity maturation for a particular antigen. Thus, each immunoglobulin has two antigen binding sites with remarkable affinity for a specific antigen. The CH3 domains of IgA have short tailpieces to which the J-chain binds via disulfide bonds whilst the secretory component is disulfide bonded to one of the CH2 domains of the dimer.

Gene Ontology: plasma membrane (GO:0005886); adaptive immune response (GO:0002250); antigen binding (GO:0003823); immunoglobulin receptor binding (GO:0034987); B cell receptor signaling pathway (GO:0050853); extracellular space (GO:0005615); IgA immunoglobulin complex (GO:0071745)